BioModels MODEL2021747594: Ma2007_HumanMetabol_wEnergy (part 6 of 13)

Publication: PMID 17882155

272. RE2654: tetrahydrobiopterin-4a-carbinolamine <=> H2O + 5,6-dihydro-7-biopterin
273. RE2652: quinonoid dihydrobiopterin <=> Dihydrobiopterin
274. RE1708: NADPH + H+ + quinonoid dihydrobiopterin <=> NADP+ + Tetrahydrobiopterin
275. RE2660: O2'-4a-cyclic-tetrahydrobiopterin <=> quinonoid dihydrobiopterin
276. R00238: Acetyl-CoA <=> CoA + Acetoacetyl-CoA
277. R04673: 2-Oxobutanoate + 2-(alpha-Hydroxyethyl)thiamine diphosphate => (S)-2-Aceto-2-hydroxybutanoate + Thiamin diphosphate
278. R01171: Butanoyl-CoA + NAD+ <=> Crotonoyl-CoA + NADH + H+
279. R01175: Butanoyl-CoA + FAD => FADH2 + Crotonoyl-CoA
280. R00410: Succinyl-CoA + Acetoacetate <=> Succinate + Acetoacetyl-CoA
281. R01357: ATP + Acetoacetate + CoA => AMP + Pyrophosphate + Acetoacetyl-CoA
282. R01176: ATP + Butanoic acid + CoA => AMP + Pyrophosphate + Butanoyl-CoA
283. R01978: (S)-3-Hydroxy-3-methylglutaryl-CoA + CoA => Acetyl-CoA + H2O + Acetoacetyl-CoA
284. R05595: Crotonoyl-CoA + H2O <=> 3-Hydroxybutanoyl-CoA
285. R01361: (R)-3-Hydroxybutanoate + NAD+ <=> Acetoacetate + NADH + H+
286. R01975: (S)-3-Hydroxybutanoyl-CoA + NAD+ <=> Acetoacetyl-CoA + NADH
287. R03026: (S)-3-Hydroxybutanoyl-CoA <=> Crotonoyl-CoA + H2O
288. R04029: N6-Acetyl-L-lysine + 2-Oxoglutarate <=> 6-Acetamido-2-oxohexanoate + L-Glutamate
289. R02276: 5-Acetamidopentanoate + H2O => Acetate + 5-Aminopentanoate
290. R03027: (R)-3-Hydroxybutanoyl-CoA <=> Crotonoyl-CoA + H2O
291. R01000: 2-Hydroxybutanoic acid + NAD+ <=> 2-Oxobutanoate + NADH + H+
292. R04672: (S)-2-Acetolactate + Thiamin diphosphate <=> 2-(alpha-Hydroxyethyl)thiamine diphosphate + Pyruvate
293. R05119: 3-Butyn-1-al + NAD+ + H2O <=> 3-Butynoate + NADH
294. R02724: Reduced adrenal ferredoxin + Cholesterol + Oxygen => 4-Methylpentanal + Pregnenolone + Oxidized adrenal ferredoxin + H2O
295. R01454: Cholesterol + NADPH + H+ + Oxygen => 20alpha-Hydroxycholesterol + NADP+ + H2O
296. R02723: Cholesterol + NADPH + Oxygen => 22beta-Hydroxycholesterol + NADP+ + H2O
297. RE1585: Cholesterol + NADPH + Oxygen => 22beta-Hydroxycholesterol + NADP+ + H2O
298. R02211: Progesterone + Reduced acceptor + Oxygen => 17alpha-Hydroxyprogesterone + Acceptor + H2O
299. R02213: Progesterone + Reduced acceptor + Oxygen => 11-Deoxycorticosterone + Acceptor + H2O
300. RE2773: Oxygen + Progesterone + Reduced flavoprotein => 11-Deoxycorticosterone + H2O + Oxidized flavoprotein
301. RE2770: Oxygen + Progesterone + Reduced flavoprotein => H2O + 16alpha-Hydroxyprogesterone + Oxidized flavoprotein
302. R02219: Progesterone + NADPH + H+ <=> 5beta-Pregnane-3,20-dione + NADP+
303. R02218: Progesterone + Reduced ferredoxin + Oxygen => 11beta-Hydroxyprogesterone + Oxidized ferredoxin + H2O
304. RE2771: Oxygen + Progesterone + Reduced flavoprotein => H2O + 6beta-hydroxyprogesterone + Oxidized flavoprotein
305. RE2772: Oxygen + Progesterone + Reduced flavoprotein => H2O + Oxidized flavoprotein + 2beta-hydroxyprogesterone
306. RE2766: NADP+ + Testosterone <=> Androst-4-ene-3,17-dione + NADPH + H+
307. RE2756: Oxygen + Testosterone + Reduced flavoprotein => Estradiol-17beta + H2O + Oxidized flavoprotein + one carbon unit
308. R02834: Cortisol + NAD+ <=> Cortisone + NADH + H+
309. R02836: Cortisol + NADP+ <=> Cortisone + NADPH + H+
310. RE2768: Cortisol + NADPH + Oxygen + H+ => Acetate + H2O + NADP+ + 11beta-Hydroxyandrost-4-ene-3,17-dione
311. R02840: Cortisol + H+ + NADH <=> 11beta,17alpha,21-Trihydroxypregnenolone + NAD+
312. R02842: Cortisol + H+ + NADPH <=> 11beta,17alpha,21-Trihydroxypregnenolone + NADP+
313. RE2763: Cortisol + Oxygen + Reduced adrenal ferredoxin => H2O + 18-Hydroxycortisol + Oxidized adrenal ferredoxin
314. RE2765: Oxygen + 18-Hydroxycorticosterone + Reduced adrenal ferredoxin => Aldosterone + H2O + Oxidized adrenal ferredoxin
315. RE1096: NADPH + Oxygen + 17alpha-Hydroxyprogesterone => Acetate + Androst-4-ene-3,17-dione + H2O + NADP+
316. R03326: 17alpha-Hydroxyprogesterone + Reduced acceptor + Oxygen => 11-Deoxycortisol + Acceptor + H2O
317. R03329: 17alpha-Hydroxyprogesterone + NADPH + H+ + Oxygen => 21-Deoxycortisol + NADP+ + H2O
318. R02216: Pregnenolone + NAD+ <=> Progesterone + NADH + H+
319. R02217: Pregnenolone + NADP+ <=> Progesterone + NADPH + H+
320. R03783: Pregnenolone + Reduced acceptor + Oxygen => 17alpha-Hydroxypregnenolone + Acceptor + H2O
321. R03784: Pregnenolone + Reduced acceptor + Oxygen => 21-Hydroxypregnenolone + Acceptor + H2O
322. R03262: Corticosterone + Reduced adrenal ferredoxin + Oxygen => 18-Hydroxycorticosterone + Oxidized adrenal ferredoxin + H2O
323. R03847: Corticosterone + NAD+ <=> 11-Dehydrocorticosterone + NADH + H+
324. R03848: Corticosterone + NADP+ <=> 11-Dehydrocorticosterone + NADPH + H+
325. R03851: 11-Deoxycorticosterone + Reduced ferredoxin + Oxygen => Corticosterone + Oxidized ferredoxin + H2O
326. RE3254: 11-Deoxycorticosterone + Oxygen + Reduced adrenal ferredoxin => H2O + 19-Hydroxydeoxycorticosterone + Oxidized adrenal ferredoxin
327. R02207: 20alpha-Hydroxy-4-pregnen-3-one + NAD+ <=> Progesterone + NADH
328. R02209: 20alpha-Hydroxy-4-pregnen-3-one + NADP+ <=> Progesterone + NADPH
329. R03324: 17alpha,20alpha-Dihydroxypregn-4-en-3-one + NAD+ <=> 17alpha-Hydroxyprogesterone + NADH
330. R03325: 17alpha,20alpha-Dihydroxypregn-4-en-3-one + NADP+ <=> 17alpha-Hydroxyprogesterone + NADPH
331. R03327: 17alpha-Hydroxypregnenolone + NAD+ <=> 17alpha-Hydroxyprogesterone + NADH + H+
332. R03328: 17alpha-Hydroxypregnenolone + NADP+ <=> 17alpha-Hydroxyprogesterone + NADPH + H+
333. RE1134: NADPH + Oxygen + 17alpha-Hydroxypregnenolone => Acetate + 3beta-Hydroxyandrost-5-en-17-one + H2O + NADP+
334. R04675: 17alpha-Hydroxypregnenolone + NADPH + H+ + Oxygen => 17alpha,21-Dihydroxypregnenolone + NADP+ + H2O
335. RE1090: 17alpha-Hydroxypregnenolone <=> H+ + 17alpha-hydroxypregnenolone sulfate
336. R02893: 17alpha,21-Dihydroxy-5beta-pregnane-3,11,20-trione + NADP+ <=> Cortisone + NADPH + H+
337. R04830: 17alpha,21-Dihydroxy-5beta-pregnane-3,11,20-trione + H+ + NADPH <=> Urocortisone + NADP+
338. R04829: Urocortisone + NAD+ <=> 17alpha,21-Dihydroxy-5beta-pregnane-3,11,20-trione + NADH + H+
339. R02841: 11beta,17alpha,21-Trihydroxy-5beta-pregnane-3,20-dione + NADP+ <=> Cortisol + NADPH + H+
340. R04832: Urocortisol + NAD+ <=> 11beta,17alpha,21-Trihydroxy-5beta-pregnane-3,20-dione + NADH + H+
341. R04833: Urocortisol + NADP+ <=> 11beta,17alpha,21-Trihydroxy-5beta-pregnane-3,20-dione + NADPH + H+
342. R03713: 11beta,21-Dihydroxy-3,20-oxo-5beta-pregnan-18-al + NADP+ <=> Aldosterone + NADPH
343. R03714: 11beta,21-Dihydroxy-3,20-oxo-5beta-pregnan-18-al + Acceptor <=> Aldosterone + Reduced acceptor
344. R04835: 3alpha,11beta,21-Trihydroxy-20-oxo-5beta-pregnan-18-al + NAD+ <=> 11beta,21-Dihydroxy-3,20-oxo-5beta-pregnan-18-al + NADH + H+
345. R04836: 3alpha,11beta,21-Trihydroxy-20-oxo-5beta-pregnan-18-al + NADP+ <=> 11beta,21-Dihydroxy-3,20-oxo-5beta-pregnan-18-al + NADPH + H+
346. R03850: 11beta,21-Dihydroxy-5beta-pregnane-3,20-dione + Acceptor <=> Corticosterone + Reduced acceptor
347. R04837: Tetrahydrocorticosterone + NAD+ <=> 11beta,21-Dihydroxy-5beta-pregnane-3,20-dione + NADH + H+
348. R04838: Tetrahydrocorticosterone + NADP+ <=> 11beta,21-Dihydroxy-5beta-pregnane-3,20-dione + NADPH + H+
349. R04839: Tetrahydrocorticosterone + NAD+ <=> 3alpha,21-Dihydroxy-5beta-pregnane-11,20-dione + NADH + H+
350. R04840: Tetrahydrocorticosterone + NADP+ <=> 3alpha,21-Dihydroxy-5beta-pregnane-11,20-dione + NADPH + H+
351. R04841: 21-Hydroxy-5beta-pregnane-3,11,20-trione + Acceptor <=> 11-Dehydrocorticosterone + Reduced acceptor
352. R04842: 3alpha,21-Dihydroxy-5beta-pregnane-11,20-dione + NAD+ <=> 21-Hydroxy-5beta-pregnane-3,11,20-trione + NADH + H+
353. R04843: 3alpha,21-Dihydroxy-5beta-pregnane-11,20-dione + NADP+ <=> 21-Hydroxy-5beta-pregnane-3,11,20-trione + NADPH + H+
354. R02215: 5beta-Pregnane-3,20-dione + Acceptor <=> Progesterone + Reduced acceptor
355. R04845: 3alpha-Hydroxy-5beta-pregnane-20-one + NAD+ <=> 5beta-Pregnane-3,20-dione + NADH + H+
356. R04846: 3alpha-Hydroxy-5beta-pregnane-20-one + NADP+ <=> 5beta-Pregnane-3,20-dione + NADPH + H+
357. R04163: 21-Hydroxypregnenolone + NAD+ <=> 11-Deoxycorticosterone + NADH + H+
358. R04164: 21-Hydroxypregnenolone + NADP+ <=> 11-Deoxycorticosterone + NADPH + H+
359. R04850: 17alpha,21-Dihydroxypregnenolone + NADPH + H+ + Oxygen => 11beta,17alpha,21-Trihydroxypregnenolone + NADP+ + H2O
360. R02843: 11-Deoxycortisol + Reduced ferredoxin + Oxygen => Cortisol + Oxidized ferredoxin + H2O
361. R04849: 11-Deoxycortisol + H+ + NADH <=> 17alpha,21-Dihydroxypregnenolone + NAD+
362. R04851: 11-Deoxycortisol + H+ + NADPH <=> 17alpha,21-Dihydroxypregnenolone + NADP+
363. R02838: 21-Deoxycortisol + Reduced acceptor + Oxygen => Cortisol + Acceptor + H2O
364. R04852: 21-Deoxycortisol + Acceptor + H2O => 11beta-Hydroxyprogesterone + Reduced acceptor + Oxygen
365. R03849: 11beta-Hydroxyprogesterone + Reduced acceptor + Oxygen => Corticosterone + Acceptor + H2O
366. R04676: 17alpha,20alpha-Dihydroxycholesterol + NADPH + H+ + Oxygen => 17alpha-Hydroxypregnenolone + 4-Methylpentanal + NADP+ + H2O
367. R04853: 20alpha-Hydroxycholesterol + NADPH + H+ + Oxygen => 17alpha,20alpha-Dihydroxycholesterol + NADP+ + H2O
368. R04854: 20alpha-Hydroxycholesterol + NADPH + H+ + Oxygen => 20alpha,22beta-Dihydroxycholesterol + NADP+ + H2O
369. R03933: 20alpha,22beta-Dihydroxycholesterol + Ferredoxin + Oxygen => 4-Methylpentanal + Pregnenolone + Ferredoxin
370. R04855: 22beta-Hydroxycholesterol + NADPH + H+ + Oxygen => 20alpha,22beta-Dihydroxycholesterol + NADP+ + H2O
371. RE2764: Oxygen + 18-Hydroxycortisol + Reduced adrenal ferredoxin => H2O + 18-Oxocortisol + Oxidized adrenal ferredoxin
372. RE3255: Oxygen + 19-Hydroxydeoxycorticosterone + Reduced adrenal ferredoxin => H2O + 19-oxo-deoxycorticosterone + Oxidized adrenal ferredoxin
373. RE3253: Oxygen + 19-oxo-deoxycorticosterone + Reduced adrenal ferredoxin => H2O + H+ + 19-oic-deoxycorticosterone + Oxidized adrenal ferredoxin
374. RE1099: H2O + 17alpha-hydroxypregnenolone sulfate <=> 17alpha-Hydroxypregnenolone + H+ + Sulfate
375. RE1100: H2O + cholesterol sulfate <=> Cholesterol + H+ + Sulfate
376. RE3207: H+ + cholesterol sulfate <=> Cholesterol
377. RE1135: H2O + pregnenolone sulfate <=> Pregnenolone + H+ + Sulfate
378. RE2947: H+ + pregnenolone sulfate <=> Pregnenolone
379. RE3212: H+ + 11-desoxycorticosterone sulfate <=> 11-Deoxycorticosterone
380. RE2854: docosahexaenoate + O2.- <=> H+ + 8-peroxy-docosahexaenoate
381. RE2848: docosahexaenoate + O2.- <=> H+ + 11-peroxy-docosahexaenoate
382. RE2849: docosahexaenoate + O2.- <=> H+ + 7-peroxy-docosahexaenoate
383. RE2850: docosahexaenoate + O2.- <=> H+ + 14-peroxy-docosahexaenoate (CE6429)
384. RE2852: docosahexaenoate + O2.- <=> H+ + 10-peroxy-docosahexaenoate
385. RE2851: docosahexaenoate + O2.- <=> H+ + 17-peroxy-docosahexaenoate
386. RE2853: docosahexaenoate + O2.- <=> H+ + 16-peroxy-docosahexaenoate
387. RE2856: docosahexaenoate + Oxygen + 11-peroxy-docosahexaenoate => 11-peroxy-docosahexaenoate + 4-hydroperoxy-H4-neuroprostane
388. RE2857: docosahexaenoate + Oxygen + 11-peroxy-docosahexaenoate => 11-peroxy-docosahexaenoate + 7-hydroperoxy-H4-neuroprostane
389. RE2859: docosahexaenoate + Oxygen + 7-peroxy-docosahexaenoate => 7-peroxy-docosahexaenoate + 11-hydroperoxy-H4-neuroprostane
390. RE2858: docosahexaenoate + Oxygen + 14-peroxy-docosahexaenoate (CE6429) => 14-peroxy-docosahexaenoate (CE6429) + 10-hydroperoxy-H4-neuroprostane
391. RE2861: docosahexaenoate + Oxygen + 17-peroxy-docosahexaenoate => 17-peroxy-docosahexaenoate + 13-hydroperoxy-H4-neuroprostane
392. RE2863: docosahexaenoate + Oxygen + 14-peroxy-docosahexaenoate (CE6441) => 14-peroxy-docosahexaenoate (CE6441) + 17-hydroperoxy-H4-neuroprostane
393. RE2862: docosahexaenoate + Oxygen + 16-peroxy-docosahexaenoate => 16-peroxy-docosahexaenoate + 20-hydroperoxy-H4-neuroprostane
394. RE2860: Ascorbate + Oxygen + 10-peroxy-docosahexaenoate => Monodehydroascorbate + 14-hydroperoxy-H4-neuroprostane
395. RE2865: H+ + 4-hydroperoxy-H4-neuroprostane <=> H2O + 4-hydroxy-E4-neuroprostane
396. RE2864: H+ + 4-hydroperoxy-H4-neuroprostane <=> H2O + 4-hydroxy-D4-neuroprostane
397. RE2866: Ascorbate + 7-hydroperoxy-H4-neuroprostane <=> Dehydroascorbate + H2O + 7-hydroxy-E4-neuroprostane
398. RE2867: Ascorbate + 7-hydroperoxy-H4-neuroprostane <=> Dehydroascorbate + H2O + 7-hydroxy-D4-neuroprostane
399. RE2868: Ascorbate + 11-hydroperoxy-H4-neuroprostane <=> Dehydroascorbate + H2O + 11-hydroxy-E4-neuroprostane
400. RE2869: Ascorbate + 11-hydroperoxy-H4-neuroprostane <=> Dehydroascorbate + H2O + 11-hydroxy-D4-neuroprostane
401. RE2870: Ascorbate + 10-hydroperoxy-H4-neuroprostane <=> Dehydroascorbate + H2O + 10-hydroxy-E4-neuroprostane
402. RE2871: Ascorbate + 10-hydroperoxy-H4-neuroprostane <=> Dehydroascorbate + H2O + 10-hydroxy-D4-neuroprostane
403. RE2872: Ascorbate + 14-hydroperoxy-H4-neuroprostane <=> Dehydroascorbate + H2O + 14-hydroxy-E4-neuroprostane
404. RE2873: Ascorbate + 14-hydroperoxy-H4-neuroprostane <=> Dehydroascorbate + H2O + 14-hydroxy-D4-neuroprostane
405. RE2874: Ascorbate + 13-hydroperoxy-H4-neuroprostane <=> Dehydroascorbate + H2O + 13-hydroxy-E4-neuroprostane
406. RE2875: H+ + 13-hydroperoxy-H4-neuroprostane <=> H2O + 13-hydroxy-D4-neuroprostane
407. RE2876: H+ + 17-hydroperoxy-H4-neuroprostane <=> H2O + 17-hydroxy-E4-neuroprostane
408. RE2877: H+ + 17-hydroperoxy-H4-neuroprostane <=> H2O + 17-hydroxy-D4-neuroprostane
409. RE2880: Ascorbate + 20-hydroperoxy-H4-neuroprostane <=> Dehydroascorbate + H2O + 20-hydroxy-E4-neuroprostane
410. RE2878: Ascorbate + 20-hydroperoxy-H4-neuroprostane <=> Dehydroascorbate + H2O + 20-hydroxy-D4-neuroprostane
411. R01624: Acetyl-CoA + Acyl-carrier protein => CoA + Acetyl-[acyl-carrier protein]
412. R04386: Acetyl-CoA + Carboxybiotin-carboxyl-carrier protein => Malonyl-CoA + Holo-[carboxylase]
413. R00742: ATP + Acetyl-CoA + HCO3- => ADP + Orthophosphate + Malonyl-CoA
414. R01626: Malonyl-CoA + Acyl-carrier protein => CoA + Malonyl-[acyl-carrier protein]
415. RE0580: Palmitoyl-CoA + Malonyl-CoA + H+ => CO2 + CoA + 3-oxooctadecanoyl-CoA
416. RE0565: Malonyl-CoA + H+ + Stearoyl-CoA => CO2 + CoA + 3-oxoeicosanoyl-CoA
417. RE3224: Malonyl-CoA + Oleoyl-CoA + H+ => CO2 + CoA + 3-oxo-11-cis-eicosenoyl-CoA
418. RE0569: Malonyl-CoA + H+ + Eicosanoyl-CoA => CO2 + CoA + 3-oxodocosanoyl-CoA
419. RE3241: Malonyl-CoA + palmitoleoyl-CoA + H+ => CO2 + CoA + 3-oxo-cis-9-octadecenoyl-CoA
420. RE0573: Malonyl-CoA + H+ + docosanoyl-CoA => CO2 + CoA + 3-oxotetracosanoyl-CoA
421. RE3225: Malonyl-CoA + H+ + 11-cis-eicosenoyl-CoA => CO2 + CoA + 3-oxo-13cis-docosenoyl-CoA
422. RE3226: Malonyl-CoA + H+ + cis-13-docosenoyl-CoA => CO2 + CoA + 3-oxo-cis-15-tetracosaenoyl-CoA
423. RE3246: Palmitoyl-CoA + NADPH + Oxygen + H+ => H2O + NADP+ + palmitoleoyl-CoA
424. RN0034: Hexadecanoic acid + ATP + CoA <=> Palmitoyl-CoA + AMP + Pyrophosphate
425. RE3240: NADPH + Oxygen + H+ + Stearoyl-CoA => H2O + NADP+ + Oleoyl-CoA
426. RE0344: H2O + Stearoyl-CoA <=> CoA + H+ + Octadecanoic acid
427. RE3245: H2O + Oleoyl-CoA <=> CoA + (9Z)-Octadecenoic acid + H+
428. RE0577: H2O + Eicosanoyl-CoA <=> arachidate + CoA + H+
429. R04355: Acetyl-[acyl-carrier protein] + Malonyl-[acyl-carrier protein] => Acetoacetyl-[acp] + CO2 + Acyl-carrier protein
430. R04428: (3R)-3-Hydroxybutanoyl-[acyl-carrier protein] <=> But-2-enoyl-[acyl-carrier protein] + H2O
431. R04533: (3R)-3-Hydroxybutanoyl-[acyl-carrier protein] + NADP+ <=> Acetoacetyl-[acp] + NADPH
432. R04534: (3R)-3-Hydroxydecanoyl-[acyl-carrier protein] + NADP+ <=> 3-Oxodecanoyl-[acp] + NADPH
433. R04535: (3R)-3-Hydroxydecanoyl-[acyl-carrier protein] <=> trans-Dec-2-enoyl-[acp] + H2O
434. R04536: (3R)-3-Hydroxyoctanoyl-[acyl-carrier protein] + NADP+ <=> 3-Oxooctanoyl-[acp] + NADPH
435. R04537: (3R)-3-Hydroxyoctanoyl-[acyl-carrier protein] <=> trans-Oct-2-enoyl-[acp] + H2O
436. R04543: (3R)-3-Hydroxypalmitoyl-[acyl-carrier protein] + NADP+ <=> 3-Oxohexadecanoyl-[acp] + NADPH
437. R04544: (3R)-3-Hydroxypalmitoyl-[acyl-carrier protein] <=> trans-Hexadec-2-enoyl-[acp] + H2O
438. R04566: (3R)-3-Hydroxytetradecanoyl-[acyl-carrier protein] + NADP+ <=> 3-Oxotetradecanoyl-[acp] + NADPH
439. R04568: (3R)-3-Hydroxytetradecanoyl-[acyl-carrier protein] <=> trans-Tetradec-2-enoyl-[acp] + H2O
440. R04726: Dodecanoyl-[acyl-carrier protein] + Malonyl-[acyl-carrier protein] => 3-Oxotetradecanoyl-[acp] + CO2 + Acyl-carrier protein
441. RE1575: Dodecanoyl-[acyl-carrier protein] + H2O <=> Acyl-carrier protein + Dodecanoic acid + H+
442. R04725: Dodecanoyl-[acyl-carrier protein] + NADP+ <=> trans-Dodec-2-enoyl-[acp] + NADPH + H+
443. R04952: Butyryl-[acp] + Malonyl-[acyl-carrier protein] => 3-Oxohexanoyl-[acp] + CO2 + Acyl-carrier protein
444. R04430: Butyryl-[acp] + NADP+ <=> But-2-enoyl-[acyl-carrier protein] + NADPH + H+
445. R04953: (R)-3-Hydroxyhexanoyl-[acp] + NADP+ <=> 3-Oxohexanoyl-[acp] + NADPH
446. R04954: (R)-3-Hydroxyhexanoyl-[acp] <=> trans-Hex-2-enoyl-[acp] + H2O
447. R04957: Hexanoyl-[acp] + Malonyl-[acyl-carrier protein] => 3-Oxooctanoyl-[acp] + CO2 + Acyl-carrier protein
448. R04956: Hexanoyl-[acp] + NADP+ <=> trans-Hex-2-enoyl-[acp] + NADPH
449. R04960: Octanoyl-[acp] + Malonyl-[acyl-carrier protein] => 3-Oxodecanoyl-[acp] + CO2 + Acyl-carrier protein
450. R04959: Octanoyl-[acp] + NADP+ <=> trans-Oct-2-enoyl-[acp] + NADPH
451. R04963: Decanoyl-[acp] + Malonyl-[acyl-carrier protein] => 3-Oxododecanoyl-[acp] + CO2 + Acyl-carrier protein
452. R04962: Decanoyl-[acp] + NADP+ <=> trans-Dec-2-enoyl-[acp] + NADPH
453. R04964: (R)-3-Hydroxydodecanoyl-[acp] + NADP+ <=> 3-Oxododecanoyl-[acp] + NADPH
454. R04965: (R)-3-Hydroxydodecanoyl-[acp] <=> trans-Dodec-2-enoyl-[acp] + H2O
455. R04968: Tetradecanoyl-[acp] + Malonyl-[acyl-carrier protein] => 3-Oxohexadecanoyl-[acp] + CO2 + Acyl-carrier protein
456. RE1576: H2O + Tetradecanoyl-[acp] <=> Acyl-carrier protein + Tetradecanoic acid + Tetradecanoic acid + H+
457. R04967: Tetradecanoyl-[acp] + NADP+ <=> trans-Tetradec-2-enoyl-[acp] + NADPH
458. R01706: Hexadecanoyl-[acp] + H2O => Acyl-carrier protein + Hexadecanoic acid
459. R04970: Hexadecanoyl-[acp] + NADP+ <=> trans-Hexadec-2-enoyl-[acp] + NADPH
460. R04385: ATP + Holo-[carboxylase] + HCO3- => ADP + Orthophosphate + Carboxybiotin-carboxyl-carrier protein
461. RE0572: NADPH + H+ + trans-docos-2-enoyl-CoA <=> NADP+ + docosanoyl-CoA
462. RE0568: NADPH + H+ + trans-eicos-2-enoyl-CoA <=> NADP+ + Eicosanoyl-CoA
463. RE0583: NADPH + H+ + trans-octadec-2-enoyl-CoA <=> NADP+ + Stearoyl-CoA
464. RE0576: NADPH + H+ + trans-tetracos-2-enoyl-CoA <=> NADP+ + tetracosanoyl-CoA
465. RE0571: 3-hydroxydocosanoyl-CoA <=> H2O + trans-docos-2-enoyl-CoA
466. RE0567: 3-hydroxyeicosanoyl-CoA <=> H2O + trans-eicos-2-enoyl-CoA
467. RE0582: 3-hydroxyoctadecanoyl-CoA <=> H2O + trans-octadec-2-enoyl-CoA
468. RE0575: 3-hydroxytetracosanoyl-CoA <=> H2O + trans-tetracos-2-enoyl-CoA
469. RE0570: NADPH + H+ + 3-oxodocosanoyl-CoA <=> NADP+ + 3-hydroxydocosanoyl-CoA
470. RE0566: NADPH + H+ + 3-oxoeicosanoyl-CoA <=> NADP+ + 3-hydroxyeicosanoyl-CoA
471. RE0581: NADPH + H+ + 3-oxooctadecanoyl-CoA <=> NADP+ + 3-hydroxyoctadecanoyl-CoA
472. RE0574: NADPH + H+ + 3-oxotetracosanoyl-CoA <=> NADP+ + 3-hydroxytetracosanoyl-CoA
473. RE0578: H2O + docosanoyl-CoA <=> CoA + H+ + Docosanoic acid
474. RE0579: H2O + tetracosanoyl-CoA <=> CoA + H+ + lignocerate
475. RE3227: NADPH + H+ + 3-oxo-11-cis-eicosenoyl-CoA <=> NADP+ + 3(S)-hydroxy-11-cis-eicosenoyl-CoA
476. RE3228: 3(S)-hydroxy-11-cis-eicosenoyl-CoA <=> H2O + trans,cis-2,11-eicosadienoyl-CoA
477. RE3229: NADPH + H+ + trans,cis-2,11-eicosadienoyl-CoA <=> NADP+ + 11-cis-eicosenoyl-CoA
478. RE3238: H2O + 11-cis-eicosenoyl-CoA <=> CoA + H+ + 11-cis-eicosenoate
479. RE3230: NADPH + H+ + 3-oxo-13cis-docosenoyl-CoA <=> NADP+ + 3(S)-hydroxy-13cis-docosenoyl-CoA
480. RE3231: 3(S)-hydroxy-13cis-docosenoyl-CoA <=> H2O + trans,cis-2,13-docosadienoyl-CoA
481. RE3232: NADPH + H+ + trans,cis-2,13-docosadienoyl-CoA <=> NADP+ + cis-13-docosenoyl-CoA
482. RE3239: H2O + cis-13-docosenoyl-CoA <=> CoA + H+ + 13-docosenoate
483. RE3234: NADPH + H+ + 3-oxo-cis-15-tetracosaenoyl-CoA <=> NADP+ + 3(S)-hydroxy-cis-15-tetracosaenoyl-CoA
484. RE3235: 3(S)-hydroxy-cis-15-tetracosaenoyl-CoA <=> H2O + trans,cis-2,15-tetracosadienoyl-CoA
485. RE3236: NADPH + H+ + trans,cis-2,15-tetracosadienoyl-CoA <=> NADP+ + cis-15-tetracosenoyl-CoA
486. RE3237: H2O + cis-15-tetracosenoyl-CoA <=> CoA + H+ + 15-tetracosenoate
487. RE3242: NADPH + H+ + 3-oxo-cis-9-octadecenoyl-CoA <=> NADP+ + 3(S)-hydroxy-cis-9-octadecenoyl-CoA
488. RE3243: 3(S)-hydroxy-cis-9-octadecenoyl-CoA <=> H2O + trans,cis-2,9-octadecadienoyl-CoA
489. RE3244: NADPH + H+ + trans,cis-2,9-octadecadienoyl-CoA <=> NADP+ + Oleoyl-CoA
490. RE3190: CoA + 3-oxo-(2S)-methylisocapryloyl-CoA <=> Propanoyl-CoA + 4-methyl-pentanoyl-CoA
491. RE3195: 2(S),6-dimethyl-heptanoyl-CoA <=> 2(R),6-dimethyl-heptanoyl-CoA
492. RE3185: FAD + 2(S),6-dimethyl-heptanoyl-CoA <=> FADH2 + 2,6-dimethyl-trans-2-heptenoyl-CoA
493. RE3193: H2O + 2,6-dimethyl-trans-2-heptenoyl-CoA <=> 3(S)-hydroxy-2(S),6-dimethyl-heptanoyl-CoA
494. RE3178: NAD+ + 3(S)-hydroxy-2(S),6-dimethyl-heptanoyl-CoA <=> NADH + H+ + 3-oxo-(2S)-methylisocapryloyl-CoA
495. RE3177: NAD+ + 3(S)-hydroxy-4(R),8-dimethyl-nonanoyl-CoA <=> NADH + H+ + 3-oxo-4(R),8-dimethyl-nonanoyl-CoA
496. RE3179: NAD+ + 3(S)-hydroxy-4-methyl-pentanoyl-CoA <=> NADH + H+ + 3-oxo-4-methyl-pentanoyl-CoA
497. RE3189: CoA + 3-oxo-4(R),8-dimethyl-nonanoyl-CoA <=> Acetyl-CoA + 2(R),6-dimethyl-heptanoyl-CoA
498. RE3191: CoA + 3-oxo-4-methyl-pentanoyl-CoA <=> Acetyl-CoA + 2-Methylpropanoyl-CoA
499. RE3184: FAD + 4(R),8-dimethyl-nonanoyl-CoA <=> FADH2 + 4(R),8-dimethyl-trans-2-nonenoyl-CoA
500. RE3192: H2O + 4(R),8-dimethyl-trans-2-nonenoyl-CoA <=> 3(S)-hydroxy-4(R),8-dimethyl-nonanoyl-CoA
501. RE3194: H2O + 4-methyl-trans-2-pentenoyl-CoA <=> 3(S)-hydroxy-4-methyl-pentanoyl-CoA
502. RE3186: FAD + 4-methyl-pentanoyl-CoA <=> FADH2 + 4-methyl-trans-2-pentenoyl-CoA
503. RE1514: ATP + CoA + Linoleate <=> AMP + Pyrophosphate + Linoleoyl-CoA
504. RE1516: FAD + Linoleoyl-CoA <=> FADH2 + trans,cis,cis-2,9,12-octadecatrienoyl-CoA
505. RE0511: 3-cis-Dodecenoyl-CoA <=> trans-Dec-2-enoyl-CoA
506. RE1520: H2O + trans,cis-Lauro-2,6-dienoyl-CoA <=> (3S)-3-hydroxydodec-cis-6-enoyl-CoA
507. RE1573: cis,cis-3,6-Dodecadienoyl-CoA <=> trans,cis-Lauro-2,6-dienoyl-CoA
508. RE1534: CoA + 3-oxolaur-6-cis-enoyl-CoA <=> Acetyl-CoA + cis-deca-4-enoyl-CoA
509. RE1531: CoA + 3-oxolinoleoyl-CoA <=> Acetyl-CoA + cis,cis-palmito-7,10-dienoyl-CoA
510. RE1518: FAD + cis,cis-myristo-5,8-dienoyl-CoA <=> FADH2 + trans-2-cis,cis-5,8-tetradecatrienoyl-CoA
511. RE1517: FAD + cis,cis-palmito-7,10-dienoyl-CoA <=> FADH2 + trans,cis,cis-2,7,10-hexadecatrienoyl-CoA
512. RE1526: NAD+ + 3(S)-hydroxy-5Z,8Z-tetradecadienoyl-CoA <=> NADH + H+ + 3-oxo-cis,cis-5,8-tetradecadienoyl-CoA
513. RE1525: NAD+ + (3S)-3-hydroxy-cis,cis-palmito-7,10-dienoyl-CoA <=> NADH + H+ + 3-oxo-cis,cis-7,10-hexadecadienoyl-CoA
514. RE1527: NAD+ + (3S)-3-hydroxydodec-cis-6-enoyl-CoA <=> 3-oxolaur-6-cis-enoyl-CoA + NADH + H+
515. RE0512: NAD+ + (3S)-3-hydroxylinoleoyl-CoA <=> 3-oxolinoleoyl-CoA + NADH + H+
516. RE1532: CoA + 3-oxo-cis,cis-7,10-hexadecadienoyl-CoA <=> Acetyl-CoA + cis,cis-myristo-5,8-dienoyl-CoA
517. RE1533: CoA + 3-oxo-cis,cis-5,8-tetradecadienoyl-CoA <=> Acetyl-CoA + cis,cis-3,6-Dodecadienoyl-CoA
518. RE1519: FAD + cis-deca-4-enoyl-CoA <=> FADH2 + trans,cis-deca-2,4-dienoyl-CoA
519. RE1521: H2O + trans-2-cis,cis-5,8-tetradecatrienoyl-CoA <=> 3(S)-hydroxy-5Z,8Z-tetradecadienoyl-CoA
520. RE1522: H2O + trans,cis,cis-2,7,10-hexadecatrienoyl-CoA <=> (3S)-3-hydroxy-cis,cis-palmito-7,10-dienoyl-CoA
521. RE1523: H2O + trans,cis,cis-2,9,12-octadecatrienoyl-CoA <=> (3S)-3-hydroxylinoleoyl-CoA
522. RE1535: NADPH + H+ + trans,cis-deca-2,4-dienoyl-CoA <=> NADP+ + 3-cis-Dodecenoyl-CoA
523. RE0446: alpha-Maltose + H2O => alpha-D-Glucose
524. RE0905: H2O + Maltotriose <=> alpha-D-Glucose + alpha-Maltose
525. RE0935: H2O + Maltohexaose <=> alpha-D-Glucose + maltopentaose
526. RE0915: H2O + Maltotetraose <=> alpha-D-Glucose + Maltotriose
527. RE0926: H2O + maltopentaose <=> alpha-D-Glucose + Maltotetraose
528. RE0944: H2O + maltoheptaose <=> alpha-D-Glucose + Maltohexaose
529. RE0951: H2O + maltononaose <=> alpha-D-Glucose + maltoheptaose
530. RE0958: H2O + maltodecaose <=> alpha-D-Glucose + maltononaose
531. R00866: ATP + D-Fructose => ADP + D-Fructose 1-phosphate
532. R00867: ATP + D-Fructose => ADP + beta-D-Fructose 6-phosphate
533. RE2783: ATP + D-Fructose <=> ADP + H+ + fructose 3-phosphate
534. R00888: GDPmannose => GDP-4-dehydro-6-deoxy-D-mannose + H2O
535. R01326: ATP + D-Mannose => ADP + D-Mannose 6-phosphate
536. R01818: D-Mannose 6-phosphate <=> D-Mannose 1-phosphate
537. R01819: D-Mannose 6-phosphate <=> beta-D-Fructose 6-phosphate
538. R05692: GDP-L-fucose + NAD+ <=> GDP-4-dehydro-6-deoxy-D-mannose + NADH + H+
539. R00762: D-Fructose 1,6-bisphosphate + H2O => D-Fructose 6-phosphate + Orthophosphate
540. R00883: GDP + D-Mannose 1-phosphate => Orthophosphate + GDPmannose
541. R00885: GTP + D-Mannose 1-phosphate => Pyrophosphate + GDPmannose
542. RE1508: ATP + D-Mannose 1-phosphate <=> ADP + H+ + D-Mannose 1,6-bisphosphate
543. RE1342: NAD+ + D-Sorbitol <=> D-Glucose + NADH + H+
544. R00875: D-Sorbitol + NAD+ <=> D-Fructose + NADH + H+
545. R01787: D-Sorbitol + NADP+ <=> alpha-D-Glucose + NADPH + H+
546. RE2782: ATP + D-Sorbitol <=> ADP + H+ + sorbitol 3-phosphate
547. R03161: ATP + 6-Deoxy-L-galactose => ADP + L-Fucose 1-phosphate
548. R02568: D-Fructose 1-phosphate <=> Glycerone phosphate + D-Glyceraldehyde
549. R02071: ATP + D-Fructose 1-phosphate => ADP + beta-D-Fructose 1,6-bisphosphate
550. R07059: GDP-4-dehydro-6-deoxy-D-mannose <=> GDP-4-keto-6-L-deoxygalactose
551. R01951: GTP + L-Fucose 1-phosphate => Pyrophosphate + GDP-L-fucose
552. R07060: GDP-4-keto-6-L-deoxygalactose + NADPH + H+ <=> GDP-L-fucose + NADP+
553. RE0864: ATP + 1-deoxy-1-(N6-lysino)-D-fructose <=> ADP + H+ + fructoselysine 3-phosphate
554. RE0875: ATP + fructoseglycine <=> ADP + H+ + fructoseglycine ketone 3-phosphate
555. R00955: UDPglucose + alpha-D-Galactose 1-phosphate <=> D-Glucose 1-phosphate + UDP-D-galactose
556. R00291: UDPglucose <=> UDP-D-galactose
557. R01205: UDP-D-galactose + N-Acetyl-D-glucosamine => UDP + N-Acetyllactosamine
558. R00503: UDP-D-galactose + D-Glucose => UDP + Lactose
559. R01092: ATP + D-Galactose => ADP + alpha-D-Galactose 1-phosphate
560. R01093: D-Galactose + NAD+ <=> Galactitol + NADH
561. R01095: D-Galactose + NADP+ <=> Galactitol + NADPH
562. R01100: Lactose + H2O => D-Glucose + D-Galactose
563. R01678: Lactose + H2O => alpha-D-Glucose + D-Galactose
564. R00502: UTP + alpha-D-Galactose 1-phosphate => Pyrophosphate + UDP-D-galactose
565. R01103: Raffinose + H2O => D-Galactose + Sucrose
566. R03236: D-Tagatose 6-phosphate + ATP => D-Tagatose 1,6-bisphosphate + ADP
567. R03237: CTP + D-Tagatose 6-phosphate => CDP + D-Tagatose 1,6-bisphosphate
568. R03238: UTP + D-Tagatose 6-phosphate => UDP + D-Tagatose 1,6-bisphosphate
569. R03239: ITP + D-Tagatose 6-phosphate => IDP + D-Tagatose 1,6-bisphosphate
570. R03634: Stachyose + H2O => Raffinose + D-Galactose
571. R01679: Lactose 6-phosphate + H2O => Lactose + Orthophosphate
572. R02926: Melibiitol + H2O => D-Sorbitol + D-Galactose
573. R01329: Epimelibiose + H2O => D-Mannose + D-Galactose
574. R01104: 3-beta-D-Galactosyl-sn-glycerol + H2O => D-Galactose + Glycerol
575. R01101: Melibiose + H2O => D-Galactose + D-Glucose
576. R04783: 3-Ketolactose + H2O => 3-Keto-beta-D-galactose + beta-D-Glucose
577. R05549: D-Gal alpha 1->6D-Gal alpha 1->6D-Glucose + H2O => D-Galactose + Melibiose
578. R01105: Galactan + H2O => D-Galactose + Galactan
579. R00857: Glycerophosphodiester + H2O => Alcohol + sn-Glycerol 3-phosphate
580. RE3510: sn-Glycerol 3-phosphate + H2O + 2-Amino-4-hydroxy-6-(D-erythro-1,2,3-trihydroxypropyl)-7,8- + fatty aldehyde => Oxygen + Tetrahydropteridine + 1-Alkyl-sn-glycero-3-phosphate
581. R00842: sn-Glycerol 3-phosphate + NAD+ <=> Glycerone phosphate + NADH + H+
582. R00848: sn-Glycerol 3-phosphate + FAD <=> Glycerone phosphate + FADH2
583. R00849: sn-Glycerol 3-phosphate + Acceptor <=> Glycerone phosphate + Reduced acceptor
584. R00851: sn-Glycerol 3-phosphate + Acyl-CoA => 1-Acyl-sn-glycerol 3-phosphate + CoA
585. R02617: 2,3-Dehydroacyl-CoA + sn-Glycerol 3-phosphate => CoA + 1-Acyl-sn-glycerol 3-phosphate
586. RE2816: CDPdiacylglycerol + sn-Glycerol 3-phosphate => CMP + Phosphatidylglycerophosphate + H+
587. R01013: Acyl-CoA + Glycerone phosphate => CoA + Acylglycerone phosphate
588. R01021: ATP + Choline => ADP + Choline phosphate
589. R01023: Acetyl-CoA + Choline => CoA + Acetylcholine
590. RE3507: Glycerol + H2O + 2-Amino-4-hydroxy-6-(D-erythro-1,2,3-trihydroxypropyl)-7,8- + fatty aldehyde => Oxygen + Tetrahydropteridine + alkylglycerol